MNXR201440: reaction in the MetaNetX namespace

Reaction: eicosanoyl-CoA (MNXM1103962) + 3-oxosphinganine (MNXM559) = N-eicosanoyl-3-oxosphinganine (MNXM1376740) + H(+) (MNXM1) + CoA (MNXM727276)
Mass and charge balanced.
Compounds:
- eicosanoyl-CoA (MNXM1103962; chebi:57380), C41H70N7O17P3S, charge -4, SMILES CCCCCCCCCCCCCCCCCCCC(=O)SCCNC(=O)CCNC(=O)[C@H](O)C(C)(C)COP(=O)([O-])OP(=O)([O-])OC[C@H]1O[C@@H](N2C=NC3=C2N=CN=C3N)[C@H](O)[C@@H]1OP(=O)([O-])[O-]
- 3-oxosphinganine (MNXM559; chebi:58299), C18H38NO2, charge 1, SMILES CCCCCCCCCCCCCCCC(=O)[C@@H]([NH3+])CO
- N-eicosanoyl-3-oxosphinganine (MNXM1376740; chebi:189541), C38H75NO3, charge 0, SMILES CCCCCCCCCCCCCCCCCCCC(=O)N[C@@H](CO)C(=O)CCCCCCCCCCCCCCC
- H(+) (MNXM1; mnx:PROTON), H, charge 1, SMILES [H+]
- CoA (MNXM727276; chebi:57287), C21H32N7O16P3S, charge -4, SMILES CC(C)(COP(=O)([O-])OP(=O)([O-])OC[C@H]1O[C@@H](N2C=NC3=C2N=CN=C3N)[C@H](O)[C@@H]1OP(=O)([O-])[O-])[C@@H](O)C(=O)NCCC(=O)NCCS

The same reaction in each source database:
- Rhea 70391: 3-oxosphinganine + eicosanoyl-CoA = N-eicosanoyl-3-oxosphinganine + CoA + H(+)
